Reactions and enzymes of one metabolic pathway
1. S-adenosyl-L-methionine + 5,7,3',4'-tetrahydroxyflavone = S-adenosyl-L-homocysteine + 5,7,4'-trihydroxy-3'-methoxyflavone
   enzyme: flavone 3'-O-methyltransferase (EC 2.1.1.42) [Arabidopsis thaliana OMT1]; isoflavone 3'-O-methyltransferase (EC 2.1.1.B121); caffeoyl-CoA O-methyltransferase (EC 2.1.1.104) [Arabidopsis thaliana At1g67980, At4g26220, CCOAOMT1]; tricin synthase (EC 2.1.1.175); flavonoid 3',5'-methyltransferase (EC 2.1.1.267)
   note: natural substrates
   ids: KEGG R03587; MetaCyc RXN-12616; SABIO-RK 3370; BRENDA BS319713
Gene names in square brackets are Swiss-Prot proteins with that EC number.

Pathway: chrysoeriol biosynthesis (MetaCyc pathway; reactions matched in BKMS-react)